aspartate semialdehyde dehydrogenase (aspartic beta semi-aldehyde dehydrogenase, HOM2, UniProt P13663)

Organism: Saccharomyces cerevisiae S288C
EC: 1.2.1.11
Copies in the complex: 2

Function
Catalyzes the NADPH-dependent formation of L-aspartate-semialdehyde (L-ASA) by the reductive dephosphorylation of L-aspartyl-4-phosphate.

Reactions catalysed
L-Aspartyl-4-phosphate + NADPH + Hydrogen Ion => Phosphate + NADP + L-Aspartate-semialdehyde